Curated chemical-gene interactions, Comparative Toxicogenomics Database
Organism: Mus musculus

Interactions in context:
- the compound binds to and results in increased activity of NR1I2 protein (PMID 33049310)
- the compound binds to and results in increased activity of PPARG protein (PMID 33049310)

Compound: 2,2'-bisphenol F (MeSH C047969)
